Pathway: 1-deoxy-D-xylulose 5-phosphate biosynthesis
Organism: Campylobacter jejuni subsp. jejuni serotype O:23/36 (strain 81-176)

Class: Metabolic intermediate biosynthesis

Sub-pathway: 1-deoxy-D-xylulose 5-phosphate from D-glyceraldehyde 3-phosphate and pyruvate
Step 1 of 1: 1-deoxy-D-xylulose-5-phosphate synthase, gene dxs (CJJ81176_0343), UniProt A1VY40, EC 2.2.1.7
  D-glyceraldehyde 3-phosphate + pyruvate + H(+) = 1-deoxy-D-xylulose 5-phosphate + CO2 [RHEA:12605]
  Cofactors: Mg(2+), thiamine diphosphate
  Function: Catalyzes the acyloin condensation reaction between C atoms 2 and 3 of pyruvate and glyceraldehyde 3-phosphate to yield 1-deoxy-D-xylulose-5-phosphate (DXP).
  Evidence for the pathway: by sequence model
